Complex: GPRASP1-OPRK1 complex
Species: Homo sapiens
Database: CORUM
Description: GPCR-associated sorting proteins (GASPs) play an important role in the post-endocytic sorting of GPCRs. They mediate the degradation or recycling pathway, and regulate cell signaling transduction and other biological processes (PMID: 32952108).
Synonyms: GASP1-KOR complex
Functions: G protein-coupled receptor signaling pathway; G protein-coupled opioid receptor signaling pathway
Cell line: SHSY-5Y cells
Purification: gst pull down
Reference: PMID 15086532

Subunits (2):
- GPRASP1 (G protein-coupled receptor associated sorting protein 1): G-protein coupled receptor-associated sorting protein 1
- OPRK1 (opioid receptor kappa 1): Kappa-type opioid receptor
